Pathway: L-leucine biosynthesis
Organism: Escherichia coli (strain SMS-3-5 / SECEC)

Class: Amino-acid biosynthesis

Sub-pathway: L-leucine from 3-methyl-2-oxobutanoate
Step 1 of 4: 2-isopropylmalate synthase, gene leuA (EcSMS35_0079), UniProt B1LG11, EC 2.3.3.13
  3-methyl-2-oxobutanoate + acetyl-CoA + H2O = (2S)-2-isopropylmalate + CoA + H(+) [RHEA:21524]
  Cofactors: Mn(2+)
  Location: Cytoplasm
  Function: Catalyzes the condensation of the acetyl group of acetyl-CoA with 3-methyl-2-oxobutanoate (2-ketoisovalerate) to form 3-carboxy-3-hydroxy-4-methylpentanoate (2-isopropylmalate).
  Evidence for the pathway: by sequence model
Step 2 of 4: 3-isopropylmalate dehydratase large subunit, gene leuC (EcSMS35_0077), UniProt B1LG09, EC 4.2.1.33
  (2R,3S)-3-isopropylmalate = (2S)-2-isopropylmalate [RHEA:32287]
  Cofactors: [4Fe-4S] cluster
  Evidence for the pathway: by sequence model
Step 2 of 4: 3-isopropylmalate dehydratase small subunit, gene leuD (EcSMS35_0076), UniProt B1LG08, EC 4.2.1.33
  (2R,3S)-3-isopropylmalate = (2S)-2-isopropylmalate [RHEA:32287]
  Evidence for the pathway: by sequence model
